Pathway: tRNA-queuosine biosynthesis
Organism: Salmonella agona (strain SL483)

Class: tRNA modification

Member: S-adenosylmethionine:tRNA ribosyltransferase-isomerase, gene queA (SeAg_B0443), UniProt B5EWT8, EC 2.4.99.17
  7-aminomethyl-7-carbaguanosine(34) in tRNA + S-adenosyl-L-methionine = epoxyqueuosine(34) in tRNA + adenine + L-methionine + 2 H(+) [RHEA:32155]
  Location: Cytoplasm
  Function: Transfers and isomerizes the ribose moiety from AdoMet to the 7-aminomethyl group of 7-deazaguanine (preQ1-tRNA) to give epoxyqueuosine (oQ-tRNA).
  Evidence for the pathway: by sequence model
Member: NADPH-dependent 7-cyano-7-deazaguanine reductase, gene queF (SeAg_B3110), UniProt B5F4R2, EC 1.7.1.13
  7-aminomethyl-7-carbaguanine + 2 NADP(+) = 7-cyano-7-carbaguanine + 2 NADPH + 3 H(+) [RHEA:13409]
  Location: Cytoplasm
  Evidence for the pathway: by sequence model
Member: Queuine tRNA-ribosyltransferase, gene tgt (SeAg_B0444), UniProt B5EWT9, EC 2.4.2.29
  7-aminomethyl-7-carbaguanine + guanosine(34) in tRNA = 7-aminomethyl-7-carbaguanosine(34) in tRNA + guanine [RHEA:24104]
  Cofactors: Zn(2+)
  Function: Catalyzes the base-exchange of a guanine (G) residue with the queuine precursor 7-aminomethyl-7-deazaguanine (PreQ1) at position 34 (anticodon wobble position) in tRNAs with GU(N) anticodons (tRNA-Asp, -Asn, -His and -Tyr). Catalysis occurs through a double-displacement mechanism. The nucleophile active site attacks the C1' of nucleotide 34 to detach the guanine base from the RNA, forming a covalent enzyme-RNA intermediate. The proton acceptor active site deprotonates the incoming PreQ1, allowing a nucleophilic attack on the C1' of the ribose to form the product. After dissociation, two additional enzymatic reactions on the tRNA convert PreQ1 to queuine (Q), resulting in the hypermodified nucleoside queuosine (7-(((4,5-cis-dihydroxy-2-cyclopenten-1-yl)amino)methyl)-7-deazaguanosine).
  Evidence for the pathway: by sequence model
